Rapid, Facile Detection of Heterodimer Partners for Target Human G-Protein-Coupled Receptors Using a Modified Split-Ubiquitin Membrane Yeast Two-Hybrid System
Rapid, Facile Detection of Heterodimer Partners for Target Human G-Protein-Coupled Receptors Using a Modified Split-Ubiquitin Membrane Yeast Two-Hybrid System. Yasuyuki Nakamura, et al. PLoS One. 2013;8(6):e66793. PMC3689660, Figure 1

Agonistic ligand binding to the GPCR leads to the activation of heterotrimeric G-proteins, the mitogen-activated protein kinase (MAPK) cascade and a cyclin-dependent kinase inhibitor Far1p. Phosphorylated Far1p induces G1 cell-cycle arrest. The STE20 or STE11 gene located upstream of the MAPK cascade was disrupted in the NMY51 strain. In the split-ubiquitin yeast two-hybrid system, NubG will only efficiently interact with Cub when the proteins to which the two split tags are attached interact with each other, resulting in the formation of a NubG/Cub complex. This complex is recognized by ubiquitin-specific proteases (UBPs), which release the artificial transcription factor (LexA-VP16) from the Cub-containing construct. LexA-VP16 then enters the nucleus via diffusion and binds to the LexA-binding sites upstream of the reporter genes. In this study, the GPCRs are fused to the split-ubiquitin and are expressed in MAPK-defective mutant yeast strain of NMY51 to allow the monitoring of GPCR dimerizations and conformational changes responding to binding of ligand.
